Reaction: 6 diphosphate (MNXM11) + di-trans,poly-cis-nonaprenyl diphosphate (MNXM1371158) = (2E,6E)-farnesyl diphosphate (MNXM1363833) + 6 isopentenyl diphosphate (MNXM83)
Mass and charge balanced.
Compounds:
- diphosphate (MNXM11; chebi:33019), HO7P2, charge -3, SMILES [H]OP(=O)([O-])OP(=O)([O-])[O-]
- di-trans,poly-cis-nonaprenyl diphosphate (MNXM1371158; metacycM:CPD-9453), C45H73O7P2, charge -3, SMILES CC(C)=CCC/C(C)=C/CC/C(C)=C/CC/C(C)=C\CC/C(C)=C\CC/C(C)=C\CC/C(C)=C\CC/C(C)=C\CC/C(C)=C\COP(=O)([O-])OP(=O)([O-])[O-]
- (2E,6E)-farnesyl diphosphate (MNXM1363833; chebi:175763), C15H25O7P2, charge -3, SMILES CC(C)=CCC/C(C)=C/CC/C(C)=C/COP(=O)([O-])OP(=O)([O-])[O-]
- isopentenyl diphosphate (MNXM83; chebi:128769), C5H9O7P2, charge -3, SMILES C=C(C)CCOP(=O)([O-])OP(=O)([O-])[O-]

The same reaction in each source database:
- MetaCyc: (2E,6E)-farnesyl diphosphate + 6 3-methylbut-3-en-1-yl diphosphate => di-trans,poly-cis-nonaprenyl diphosphate + 6 diphosphate

Names: ditrans,polycis-polyprenyl diphosphate synthase [(2E,6E)-farnesyl diphosphate specific]
EC numbers: 2.5.1.87 (ditrans,polycis-polyprenyl diphosphate synthase [(2E,6E)-farnesyl diphosphate specific])
Source identifiers: MetaCyc RXN-21510
MetaNetX MNXR193182
